prpf4 (ZFIN:ZDB-GENE-030131-5143)
Organism: Danio rerio
Type: Gene Ontology causal activity model

Annotated activities:
- prpf4 acts causally upstream of or within chordate embryonic development [mutant phenotype: PMID 24419317]
- prpf4 acts causally upstream of or within mRNA splicing, via spliceosome [mutant phenotype: PMID 30174136]
- prpf4 acts causally upstream of or within retina development in camera-type eye [mutant phenotype: PMID 21051334]
- prpf4 acts causally upstream of or within posterior lateral line neuromast development [mutant phenotype: PMID 30174136]
- prpf4 acts causally upstream of or within embryo development ending in birth or egg hatching [mutant phenotype: PMID 25383878]
- prpf4 acts causally upstream of or within posterior lateral line neuromast primordium migration [mutant phenotype: PMID 30174136]